Pathway: tetrahydrofolate interconversion
Organism: Methylorubrum extorquens (strain CM4 / NCIMB 13688) (Methylobacterium extorquens)

Class: One-carbon metabolism

Member: Formate--tetrahydrofolate ligase, gene fhs (Mchl_0447), UniProt B7L0A5, EC 6.3.4.3
  (6S)-5,6,7,8-tetrahydrofolate + formate + ATP = (6R)-10-formyltetrahydrofolate + ADP + phosphate [RHEA:20221]
  Evidence for the pathway: by sequence model
Member: Bifunctional protein FolD, gene folD (Mchl_5700), UniProt Q9X7F6, EC 1.5.1.5, 3.5.4.9
  (6R)-5,10-methylene-5,6,7,8-tetrahydrofolate + NADP(+) = (6R)-5,10-methenyltetrahydrofolate + NADPH [RHEA:22812]
  (6R)-5,10-methenyltetrahydrofolate + H2O = (6R)-10-formyltetrahydrofolate + H(+) [RHEA:23700]
  Function: Catalyzes the oxidation of 5,10-methylenetetrahydrofolate to 5,10-methenyltetrahydrofolate and then the hydrolysis of 5,10-methenyltetrahydrofolate to 10-formyltetrahydrofolate.
  Evidence for the pathway: by sequence model
Member: Serine hydroxymethyltransferase, gene glyA (Mchl_3495), UniProt B7KVA7, EC 2.1.2.1
  (6R)-5,10-methylene-5,6,7,8-tetrahydrofolate + glycine + H2O = (6S)-5,6,7,8-tetrahydrofolate + L-serine [RHEA:15481]
  Cofactors: pyridoxal 5'-phosphate
  Location: Cytoplasm
  Evidence for the pathway: by sequence model
